Pathway figure: RanBP2 Modulates Cox11 and Hexokinase I Activities and Haploinsufficiency of RanBP2 Causes Deficits in Glucose Metabolism
Paper: RanBP2 Modulates Cox11 and Hexokinase I Activities and Haploinsufficiency of RanBP2 Causes Deficits in Glucose Metabolism. Azamat Aslanukov, et al. PLoS Genet. 2006 Oct;2(10):e177. PMC1626108, Figure 9

Caption: RanBP2 interacts with Cox11 and HKI and the triad is in equilibrium under normal physiological conditions. RanBP2 prevents the inhibition of HKI by Cox11 and its degradation. The ultimate effect of RanBP2 on its partners is the stimulation of the glycolytic pathway and production of ATP. The glycolytic pathway is critical to fuel the constitutive Na+/K+-ATPase pump to maintain the dark current between the inner and outer segment compartments of photosensory neurons. A deficit (haploinsufficiency) in RanBP2 disturbs the equilibrium between RanBP2, HKI, and Cox11. This pathophysiological event promotes the destabilization and degradation of HKI and a decrease in ATP production required to maintain the depolarization state neurons, and, hence, a reduction in the response of receptoral and postreceptoral neurons. A reduction in ATP levels also negatively modulates HKI activity/level. Decreased levels of HKI promote intracellular hyperglycemia and activate stress kinases, which modulate negatively the Na+/K+-ATPase pump by phosphorylation. Pathophysiological pathways promoted by RanBP2 haploinsufficiency are represented by dash lines. RIS, rod inner segment; ROS, rod outer segment.
